# PPARD (peroxisome proliferator activated receptor delta)

Organism: Homo sapiens
Source: OmniPath curated transcription factor targets

Targets, with the resources that list them (12):
- TXN (thioredoxin): CollecTRI, DoRothEA, GEREDB, SIGNOR, TRRUST; PMID 18048767
- YWHAE (tyrosine 3-monooxygenase/tryptophan 5-monooxygenase activation protein epsilon): CollecTRI, ExTRI, GEREDB, NTNU.Curated, PAZAR, TFactS; PMID 17303761, 17409426, 18678619, 16645156
- ANGPTL4 (angiopoietin like 4): CollecTRI, DoRothEA, ExTRI, KEGG, NTNU.Curated, RegNetwork, TRED, TRRUST; PMID 15190076, 20516370, 21966511, 23208498
- SOD1 (superoxide dismutase 1): CollecTRI, DoRothEA, GEREDB, SIGNOR, TRRUST; PMID 18048767, 20075336
- ANG (angiogenin): CollecTRI, DoRothEA, TRRUST; PMID 17511960
- SAT1 (spermidine/spermine N1-acetyltransferase 1): ARACNe-GTEx, CollecTRI, DoRothEA, DoRothEA-A, HTRI, HTRIdb, TRRUST; PMID 14506281
- TIMP1 (TIMP metallopeptidase inhibitor 1): CollecTRI, DoRothEA, TRRUST; PMID 17511960
- PDK4 (pyruvate dehydrogenase kinase 4): CollecTRI, DoRothEA, ExTRI, GEREDB, NTNU.Curated, TRRUST; PMID 15955060, 18308721, 19928766, 21750705
- LPL (lipoprotein lipase): CollecTRI, DoRothEA, KEGG, RegNetwork, TRED, TRRUST; PMID 10634806
- LEF1 (lymphoid enhancer binding factor 1): KEGG
- CAT (catalase): CollecTRI, DoRothEA, GEREDB, SIGNOR, TRRUST; PMID 18048767
- HSD11B2 (hydroxysteroid 11-beta dehydrogenase 2): CollecTRI, DoRothEA, ExTRI, GEREDB, NTNU.Curated, SIGNOR, TRRUST; PMID 15591138
